# Membranoproliferative Glomerulonephritis, Type I
Organism: Homo sapiens
Source: DisGeNet, disease

Members (6):
1. ALB, C1QA, CFH, DGKE, PON1, TSLP